Organism: Oceanicola batsensis HTCC2597
Source: RegPrecise 3
Regulator type: Transcription factor
Size: 13 genes in 10 operons
Method: comparative genomics reconstruction; positions are relative to the first gene's start codon

Regulated operons:
- edd-eda. Site: CATTGTTACCGCTAACAAAG at -54 (score 5.2). Genes: edd (OB2597_02267): Phosphogluconate dehydratase (EC 4.2.1.12); eda (OB2597_02272): 2-dehydro-3-deoxyphosphogluconate aldolase (EC 4.1.2.14).
- tal. Site: TTTCGTTAGCGCTAGCAGAA at -133 (score 4.8). Genes: tal (OB2597_15590): Transaldolase (EC 2.2.1.2).
- mdh. Site: CGCTGATCCCGCAAAATGCC at -60 (score 3.7). Genes: mdh (OB2597_09589): Malate dehydrogenase (EC 1.1.1.37).
- pykA. Site: GATTGATAGCGTTCACATGA at -52 (score 4). Genes: pykA (OB2597_10686): Pyruvate kinase (EC 2.7.1.40).
- zwf-pgl-pgi. Site: CTATGTTAGCGCCCAAACTC at -47 (score 4.2). Genes: zwf (OB2597_02942): Glucose-6-phosphate 1-dehydrogenase (EC 1.1.1.49); pgl (OB2597_02947): 6-phosphogluconolactonase (EC 3.1.1.31), eukaryotic type; pgi (OB2597_02952): Glucose-6-phosphate isomerase (EC 5.3.1.9).
- gapA. Sites: GCCTGTTAGCGCCAACCCTC at -141 (score 4.9); ACGGGTTAGCGCCAACAGGC at -119 (score 4.9); CCGGTTTATCGCTAACATAC at -100 (score 4.4). Genes: gapA (OB2597_01292): Gllyceraldehyde-3-phosphate dehydrogenase (EC 1.2.1.13).
- pckA. Sites: GGGTGATTGCGCTAAAGTTT at -168 (score 4.5); ACTTGGTGGCGCTAACTGCG at -148 (score 4.7). Genes: pckA (OB2597_10169): Phosphoenolpyruvate carboxykinase (EC 4.1.1.49).
- fba. Site: GGGCGTTAGCGCCAACGGGC at -100 (score 5.2). Genes: fba (OB2597_04490): Fructose-bisphosphate aldolase class I (EC 4.1.2.13).
- gapB. Site: CTATGTTAGCGTTAACGGAC at -49 (score 5.2). Genes: gapB (OB2597_01282): Glyceraldehyde-3-phosphate dehydrogenase (EC 1.2.1.13).
- eno. Site: ATCTGTTTGCGCAAACGCCC at -97 (score 5.3). Genes: eno (OB2597_02982): Enolase (EC 4.2.1.11).

Regulon: CceR (GapR) regulon
Biological process: Central carbohydrate metabolism
Effector: 6-phosphogluconate
Regulator family: LacI
Regulator locus tag: OB2597_14566
Regulog: CceR (GapR) - Rhodobacterales
